Implication of the hepatokine, fibrinogen-like protein 1 in liver diseases, metabolic disorders and cancer: The need to harness its full potential
Implication of the hepatokine, fibrinogen-like protein 1 in liver diseases, metabolic disorders and cancer: The need to harness its full potential. Xi-Hua Liu, et al. Int J Biol Sci. 2022;18(1):292-300. PMC8692158, F2

The crosstalk of FGL1 in metabolic diseases. Elevated FGL1 in the liver promotes DNA synthesis, inhibits ROS production, and causes insulin resistance, steatosis and inflammation. Excess FGL1 causes obesity-related insulin resistance in skeletal muscle through the EGFR/JNK-mediated pathway, and adipogenesis through an ERK1/2-c/EBPβ-dependent pathway in the adipose tissue. HFD: high-fat diet; PA: palmitic acid; IL-6: interleukin 6; STZ: streptozotocin; PHx: partial hepatectomy; ER: endoplasmic reticulum; FGL1: fibrinogen-like protein 1; c/EBPβ: CCAAT/enhancer-binding protein β; EGFR: epidermal growth factor receptor; ERK1/2: extracellular signal-regulated kinase1/2; IR: insulin resistance; JNK: c-Jun N-terminal kinase.

Text mining of the figure suggests these Homo sapiens genes: IL6, ST3GAL4, MAPK8, MAPK9, MAPK10, FGL1, EGFR, MAPK3, MAPK1, CEBPB
